Automatic matches of the figure's words to Homo sapiens gene names (unchecked): LAPTM4B, CCND1, CREB1

Caption: PI3K/AKT signaling pathway activation and potential functions of LAPTM4B in cancers. The transcription factors AP4 and CREB1 promote LAPTM4B gene transcription and lncRNA-HCAL increases LAPTM4B mRNA abundance by serving as a ceRNA by binding to miRNAs. The aberrant expression of LAPTM4B contributes to autophagy under various stress. LAPTM4B represses MYC phosphorylation. Then, MYC activates PI3K/AKT signaling pathway and promotes AP4 expression. PI3K: Phosphoinositide 3 kinase; AKT: Protein kinase B; LAPTM4B: Lysosomal-associated protein transmembrane-4 beta; AP4: Activator protein 4; CREB1: Cyclic adenosine monophosphate responsive element binding protein-1; lncRNA: Long non-coding RNA; HCAL: Hepatocellular carcinoma-associated lncRNA; ceRNA: Competing endogenous RNA; miRNA: MicroRNA; c-Myc: MYC proto-oncogene; PI(4,5)P2: Phosphatidylinositol 4,5-bisphosphate; PI(3,4,5)P3: Phosphatidylinositol 3,4,5-trisphosphate; PDK1: Pyruvate dehydrogenase kinase 1; p: Phosphorylation; FOXO: Forkhead box, sub-group O; GSK-3β: Glycogen synthase kinase 3 beta; ETS: Ethylglyoxal bisthiosemicarbazon.
Paper: Lysosomal-associated protein transmembrane-4 beta: a novel potential biomarker for cancer therapy with multiple functions. Xi-Chao Xu, et al. Chin Med J (Engl). 2021 Jan 5;134(1):38-40. PMC7862811, F1
Pathway figure: PI3K/AKT signaling pathway activation and potential functions of LAPTM4B in cancers
